An enzyme

[Reaction]
* D-ribosyl-base1 + base2 = D-ribosyl-base2 + base1

[Reactions in KEGG]
* D-Ribosyl-base + Base <=> D-Ribosyl-base + Base (R03852)

[Substrates]
* D-ribosyl-base1; base2

[Products]
* D-ribosyl-base2; base1

This enzyme is nucleoside ribosyltransferase.
EC 2.4.2.5
Class: Transferases > Glycosyltransferases > Pentosyltransferases
Systematic name: nucleoside:purine(pyrimidine) D-ribosyltransferase
Also called: nucleoside N-ribosyltransferase

[Comment]
* Base1 and base2 represent various purines and pyrimidines.

[History]
* EC 2.4.2.5 created 1961

[References]
* KOCH AL. Some enzymes of nucleoside metabolism of Escherichia coli. J Biol Chem 223:535-49 (1956) PMID:13376622
